E3 ubiquitin-protein ligase CHIP (E3) (STIP1 homology and U-box containing protein 1, UniProt A7LCW9)

Organism: not recorded

Regulation
E3 ubiquitin-protein ligase CHIP (E3) activates (+) [Ubiquitin Complex:Ubiquitin-conjugating enzyme E2 E1]